Curated chemical-gene interactions, Comparative Toxicogenomics Database
Organism: Oryctolagus cuniculus

Effects on cell and tissue processes:
- the compound results in decreased calcium-mediated signaling, in Muscle Cells (PMID 19340552)

Compound: Sevoflurane (MeSH D000077149)
